PRKCI, protein kinase C, iota (Homo sapiens)

Lipid-related gene in the LIPID MAPS Proteome Database (LMP002189). Gene ID 5584. UniProt P41743.

Synonyms: DXS1179E; PKCI; nPKC-iota
Alternate names: protein kinase C iota type; PRKC-lambda/iota; aPKC-lambda/iota; atypical protein kinase C-lambda/iota
Map Location: 3q26.3
EC Number: 2.7.11.13
Summary: This gene encodes a member of the protein kinase C (PKC) family of serine/threonine protein kinases. The PKC family comprises at least eight members, which are differentially expressed and are involved in a wide variety of cellular processes. This protein kinase is calcium-independent and phospholipid-dependent. It is not activated by phorbolesters or diacylglycerol. This kinase can be recruited to vesicle tubular clusters (VTCs) by direct interaction with the small GTPase RAB2, where this kinase phosphorylates glyceraldehyde-3-phosphate dehydrogenase (GAPD/GAPDH) and plays a role in microtubule dynamics in the early secretory pathway. This kinase is found to be necessary for BCL-ABL-mediated resistance to drug-induced apoptosis and therefore protects leukemia cells against drug-induced apoptosis. There is a single exon pseudogene mapped on chromosome X. [provided by RefSeq, Jul 2008]
Biophysicochemical Properties: Kinetic parameters: KM=13.5 uM for ATP (for recombinant purified PRKCI) ; Vmax=7.4 pmol/min/mg enzyme ;
Catalytic Activity: ATP + a protein = ADP + a phosphoprotein.
Enzyme Regulation: Atypical PKCs (PRKCI and PRKCZ) exhibit an elevated basal enzymatic activity (that may be due to the interaction with SMG1 or SQSTM1) and are not regulated by diacylglycerol, phosphatidylserine, phorbol esters or calcium ions. Two specific sites, Thr-412 (activation loop of the kinase domain) and Thr-564 (turn motif), need to be phosphorylated for its full activation (By similarity). Might also be a target for novel lipid activators that are elevated during nutrient- stimulated insulin secretion. {ECO
Function: Calcium- and diacylglycerol-independent serine/ threonine-protein kinase that plays a general protective role against apoptotic stimuli, is involved in NF-kappa-B activation, cell survival, differentiation and polarity, and contributes to the regulation of microtubule dynamics in the early secretory pathway. Is necessary for BCR-ABL oncogene-mediated resistance to apoptotic drug in leukemia cells, protecting leukemia cells against drug-induced apoptosis. In cultured neurons, prevents amyloid beta protein-induced apoptosis by interrupting cell death process at a very early step. In glioblastoma cells, may function downstream of phosphatidylinositol 3-kinase (PI(3)K) and PDPK1 in the promotion of cell survival by phosphorylating and inhibiting the pro-apoptotic factor BAD. Can form a protein complex in non- small cell lung cancer (NSCLC) cells with PARD6A and ECT2 and regulate ECT2 oncogenic activity by phosphorylation, which in turn promotes transformed growth and invasion. In response to nerve growth factor (NGF), acts downstream of SRC to phosphorylate and activate IRAK1, allowing the subsequent activation of NF-kappa-B and neuronal cell survival. Functions in the organization of the apical domain in epithelial cells by phosphorylating EZR. This step is crucial for activation and normal distribution of EZR at the early stages of intestinal epithelial cell differentiation. Forms a protein complex with LLGL1 and PARD6B independently of PARD3 to regulate epithelial cell polarity. Plays a role in microtubule dynamics in the early secretory pathway through interaction with RAB2A and GAPDH and recruitment to vesicular tubular clusters (VTCs). In human coronary artery endothelial cells (HCAEC), is activated by saturated fatty acids and mediates lipid-induced apoptosis. {ECO
Ptm: Phosphorylation at Thr-412 in the activation loop is not mandatory for activation (By similarity). Upon neuronal growth factor (NGF) stimulation, phosphorylated by SRC at Tyr-265, Tyr- 280 and Tyr-334. Phosphorylation at Tyr-265 facilitates binding to KPNB1/importin-beta regulating entry of PRKCI into the nucleus. Phosphorylation on Tyr-334 is important for NF-kappa-B stimulation. {ECO
Similarity: Belongs to the protein kinase superfamily. AGC Ser/Thr protein kinase family. PKC subfamily.
Similarity: Contains 1 AGC-kinase C-terminal domain.
Similarity: Contains 1 OPR domain.
Similarity: Contains 1 phorbol-ester/DAG-type zinc finger.
Similarity: Contains 1 protein kinase domain.
Subcellular Location: Cytoplasm. Membrane. Endosome. Nucleus. Note=Transported into the endosome through interaction with SQSTM1/p62. After phosphorylation by SRC, transported into the nucleus through interaction with KPNB1. Colocalizes with CDK7 in the cytoplasm and nucleus. Transported to vesicular tubular clusters (VTCs) through interaction with RAB2A.
Subunit: Forms a complex with SQSTM1 and MP2K5 (By similarity). Interacts directly with SQSTM1 (Probable). Interacts with IKBKB. Interacts with PARD6A, PARD6B and PARD6G. Part of a quaternary complex containing aPKC, PARD3, a PARD6 protein (PARD6A, PARD6B or PARD6G) and a GTPase protein (CDC42 or RAC1). Part of a complex with LLGL1 and PARD6B. Interacts with ADAP1/CENTA1. Interaction with SMG1, through the ZN-finger domain, activates the kinase activity. Interacts with CDK7. Forms a complex with RAB2A and GAPDH involved in recruitment onto the membrane of vesicular tubular clusters (VTCs). Interacts with ECT2 ('Thr-359' phosphorylated form). {ECO
Tissue Specificity: Predominantly expressed in lung and brain, but also expressed at lower levels in many tissues including pancreatic islets. Highly expressed in non-small cell lung cancers. {ECO
KEGG pathways: Hippo signaling pathway; Platelet activation; Rap1 signaling pathway
GO function: ATP binding (TAS); phospholipid binding (IDA); protein kinase activity (IDA); protein kinase C activity (ISS); protein serine/threonine kinase activity (IDA); zinc ion binding (IEA)
GO process: actin filament organization (IEA); cell-cell junction organization (IMP); cell junction assembly (TAS); cell migration (IEA); cellular response to insulin stimulus (ISS); cytoskeleton organization (NAS); establishment of apical/basal cell polarity (IEA); establishment or maintenance of epithelial cell apical/basal polarity (TAS); eye photoreceptor cell development (IEA); Golgi vesicle budding (IEA); intracellular signal transduction (IEA); membrane organization (NAS); negative regulation of apoptotic process (TAS); negative regulation of glial cell apoptotic process (IMP); negative regulation of neuron apoptotic process (IDA); neurotrophin TRK receptor signaling pathway (TAS); positive regulation of endothelial cell apoptotic process (IMP); positive regulation of establishment of protein localization to plasma membrane (ISS); positive regulation of glial cell proliferation (IMP); positive regulation of glucose import (ISS); positive regulation of neuron projection development (IMP); positive regulation of NF-kappaB transcription factor activity (IDA); protein phosphorylation (IDA); protein targeting to membrane (NAS); response to interleukin-1 (IEA); secretion (NAS); tight junction assembly (TAS); vesicle-mediated transport (TAS)
GO component: apical plasma membrane (IEA); cell leading edge (IEA); cytoplasm (IDA); cytosol (IDA); endosome (IEA); extracellular vesicular exosome (IDA); Golgi membrane (IEA); intercellular bridge (IDA); microtubule cytoskeleton (IDA); nucleus (IDA); plasma membrane (TAS); protein complex (IEA); Schmidt-Lanterman incisure (IEA)
Domains: AGC-kinase, C-terminal; Diacylglycerol/phorbol-ester binding; Phox/Bem1p; Protein kinase C; Protein kinase C-like, phorbol ester/diacylglycerol-binding domain; Protein kinase domain; Protein kinase, ATP binding site; Protein kinase, C-terminal; Protein kinase-like domain; Serine/threonine-protein kinase, active site; Serine/threonine/dual specificity protein kinase, catalytic domain